Tetrahydrofolate interconversion in Corynebacterium glutamicum (strain R)

Class: One-carbon metabolism

Member: Bifunctional protein FolD, gene folD (cgR_0763), UniProt A4QBY8, EC 1.5.1.5, 3.5.4.9
  (6R)-5,10-methylene-5,6,7,8-tetrahydrofolate + NADP(+) = (6R)-5,10-methenyltetrahydrofolate + NADPH [RHEA:22812]
  (6R)-5,10-methenyltetrahydrofolate + H2O = (6R)-10-formyltetrahydrofolate + H(+) [RHEA:23700]
  Function: Catalyzes the oxidation of 5,10-methylenetetrahydrofolate to 5,10-methenyltetrahydrofolate and then the hydrolysis of 5,10-methenyltetrahydrofolate to 10-formyltetrahydrofolate.
  Evidence for the pathway: by sequence model
Member: Serine hydroxymethyltransferase, gene glyA (cgR_1087), UniProt A4QCW6, EC 2.1.2.1
  (6R)-5,10-methylene-5,6,7,8-tetrahydrofolate + glycine + H2O = (6S)-5,6,7,8-tetrahydrofolate + L-serine [RHEA:15481]
  Cofactors: pyridoxal 5'-phosphate
  Location: Cytoplasm
  Evidence for the pathway: by sequence model
